Organism: Homo sapiens
Source: CollecTRI
Content: signed transcription factor to target gene interactions collected from curated and text-mined resources

Targets with no sign in the literature, counted as activated by default (2):
- HMGB1 (high mobility group box 1): ExTRI; PMID 10942599
- BMP4 (bone morphogenetic protein 4): ExTRI; PMID 10942599

Transcription factor: EVX2 (even-skipped homeobox 2)
